RN7SL326P (Homo sapiens): relations recorded in Comparative Toxicogenomics Database

RN7SL326P is affected by S-(1,2-dichlorovinyl)-L-cysteine [PMID 35811015]; lipopolysaccharide [PMID 35811015].